Roles of FakB1 and FakB2 in S
Acyl-chain selectivity and physiological roles of Staphylococcus aureus fatty acid–binding proteins. Maxime G. Cuypers, et al. J Biol Chem. 2019 Jan 4;294(1):38-49. PMC6322867, F8

Roles of FakB1 and FakB2 in S. aureus physiology. Exogenous FA, either saturated (SFA) or monounsaturated (18:1), are incorporated into membrane phospholipids following activation by FA kinase. SFA are bound to FakB1 and FakB2 prefers 18:1, although it can bind SFA as indicated by the dotted line also. Both fatty acid-binding proteins are substrates for FakA-mediated phosphorylation. The acyl-phosphates bound to the FakBs are then transferred to either PlsY (sn-glycero-3-phosphate (G3P) acyltransferase) to form acyl-G3P (LPA) to initiate membrane phospholipid (PL) synthesis, or to PlsX, which converts the acyl-phosphate to acyl-ACP. Acyl-ACP enters the elongation cycle of fatty acid biosynthesis (FASII). The origin of cellular FA in S. aureus is unknown, but CETSA data suggest FakB1 functions to bind these saturated FA for activation by FakA and re-cycling into the PL biosynthetic pathway. FakB2 can substitute for FakB1, but its unique function is to activate extracellular host 18:1 to be utilized for phospholipid lipid synthesis at the infection site.

Candidate Homo sapiens genes, from OCR of the figure and alias matching: LPA
